Reaction: ATP + Lividomycin A <-> ADP + Lividomycin A phosphate (SABIO-RK)

Enterococcus faecalis: Phosphotransferases with an alcohol group as acceptor (EC 2.7.1), aacA-aphD (P0A0C2). Source: Prodigious substrate specificity of AAC(6')-APH(2''), an aminoglycoside antibiotic resistance determinant in enterococci and staphylococci (PMID 10021417).
  - Lividomycin A + ATP => Lividomycin A phosphate + ADP; rate law Michaelis-Menten; recombinant; pH 8; Km(Lividomycin A) 3.29e-05 ± 8.1e-06 M, kcat/Km(Lividomycin A) 6700 M^-1 s^-1, concentration(ATP) 0.001 M, concentration(unknown compound) 0.02 mg/ml, kcat 0.22 ± 0.02 s^-1